Caption: New metabolic retrograde signaling pathways. The different components of recently discovered plant retrograde signaling pathways are shown. (A) β-CC is most likely produced by oxidation of carotenes by 1O2 in the chloroplast and could diffuse through the membrane into the cytosol. Feeding β-CC results in the up-regulation of genes involved in stress responses, particularly those triggered by 1O2. It is speculated that the electrophilic carbonyl group could react with electron donors, such as sulfhydryl groups; however, the actual targets and mode of action are unknown. (B) MEcPP, an intermediary of isoprenoid precursors, is produced by MDS in the plastidic MEP pathway. MEcPP over accumulating mutants present high levels of SA and are resistant to biotrophic pathogens. MEcPP regulates the expression of the HPL and ICS1 gene, with concomitant production of SA. Although the transport and action mechanism are unknown, MEcPP could promote chromatin reorganization and induction of transcription of target genes. (C) PAP levels are catabolically regulated by SAL1 in the chloroplast and PAP transport is probably mediated by PAPST1. Cytosolic PAP could diffuse to the nucleus via the pores (cylinder) where it inhibits nuclear XRNs and affects gene regulation of stress inducible genes (i.e., APX2 and ELIP2). This mechanism is thought to play a role during drought, as PAP levels increase 30-fold. Other potential PAP targets (Nucleotide diphosphate kinase, NDK, and poly (ADP-ribose) polymerase, PARP, proteins) may mediate other aspects of signaling. The control mechanism of gene regulation by the XRNs proteins is a matter of investigation. Red lines, inhibition; black arrows, induction or activation; proteins involved in the signaling are indicated as ovals. Unknown components, processes or targets are indicated with red “?” or with dashed arrows. β-CC, β-cyclocitral; MEP, Methylerythritol phosphate pathway; MEcPP, methylerythritol cyclodiphosphate; MDS, MEcPP synthase; IPP, isopentenyl diphosphate; G3P, glyceraldehyde 3-phosphate; SA, salicylic acid; HL, high light. Figure adapted from Xiao et al. () and Estavillo et al. ().
Paper: Reconsidering the nature and mode of action of metabolite retrograde signals from the chloroplast. Gonzalo M. Estavillo, et al. Front Plant Sci. 2012;3:300. PMC3539676, F1
Pathway figure: New metabolic retrograde signaling pathways
